Reaction: 3-beta-D-galactosyl-sn-glycerol (MNXM1105770) + 2 Carboxylates (MNXM496984) = D-Galactosyl-12-diacyl-glycerols (MNXM507473) + 2 H2O (WATER)
Not balanced or not checked.

The same reaction in each source database:
- ModelSEED: 2 H2O + D-Galactosyl-12-diacyl-glycerols = 2 H+ + Galactosylglycerol + 2 Carboxylates

Names: galactolipid acylhydrolase; 1,2-diacyl-3-beta-D-galactosyl-sn-glycerol acylhydrolase; GALACTOLIPASE-RXN.c; galactolipase; galactolipid lipase; polygalactolipase; GALACTOLIPASE-RXN.d
EC numbers: 3.1.1.26 (galactolipase)
Source identifiers: ModelSEED rxn19744, ModelSEED rxn27868
MetaNetX MNXR175453
